Relations between molecules in a Homo sapiens pathway from PathBank.
These relations were computed from reaction records, so a cited paper may support only one of the underlying steps.

- Each of ABCC8, KCND2, KCNE2, KCNH2, KCNIP2 catalyses a step that precedes the step catalysed by ATP1A1, ATP1A2, ATP1A3, ATP1A4, ATP1B1, ATP1B2, ATP1B3, FXYD2 [PMID 2430951, 2477373, 2559024, 2838329, 8798450, 8918259 and 64 more].
- ALG10B catalyses a step that precedes the step catalysed by ATP1A1, ATP1A2, ATP1A3, ATP1A4, ATP1B1, ATP1B2, ATP1B3, FXYD2.
- Each of ATP1A1, ATP1A2, ATP1A3, ATP1A4, ATP1B1, ATP1B2, ATP1B3, FXYD2 catalyses a step that precedes the step catalysed by CHRNA4, CHRNB2, SCN10A, SCN1B, SCN5A [PMID 1309946, 1325650, 2430951, 2477373, 2559024, 2838329 and 51 more]; SNTA1, SNTB1, SNTB2.
- Each of CHRNA4, CHRNB2 catalyses a step that precedes the step catalysed by ATP1A1, ATP1A2, ATP1A3, ATP1A4, ATP1B1, ATP1B2, ATP1B3, FXYD2 [PMID 1309946, 1325650, 2430951, 2477373, 2559024, 2838329 and 51 more].
- Each of ABCC8, KCND2, KCNE2, KCNH2, KCNIP2 controls transport of the chemical potassium(1+) [PMID 9023774, 9230439, 9452476, 9831708, 10025409, 10219239 and 51 more].
- ALG10B controls transport of the chemical potassium(1+).
- Each of CACNA1A, CACNB1, GRIN1, GRIN2A, ORAI1 controls transport of the chemical calcium(2+) [PMID 1309948, 2457808, 2844759, 5961668, 6218823, 8107964 and 49 more].
- Each of CACNA1C, CACNA2D2 controls transport of the chemical calcium(2+) [PMID 1309948, 2457808, 2844759, 5961668, 6218823, 7641683 and 63 more].
- Each of CACNA1G, CACNA1H, GRIN3A, KCNQ2, KCNQ3, KCNQ4, KCNQ5 controls transport of the chemical calcium(2+).
- Each of CHRNA4, CHRNB2 controls transport of the chemical sodium(1+) [PMID 1309946, 1325650, 7720699, 8626462, 8987816, 9037075 and 38 more]; potassium(1+); calcium(2+) [PMID 1309948, 2457808, 2844759, 5961668, 6218823, 8107964 and 49 more].
- Each of SCN10A, SCN1B, SCN5A controls transport of the chemical sodium(1+) [PMID 1309946, 1325650, 7720699, 8626462, 8987816, 9037075 and 38 more].
- Each of SNTA1, SNTB1, SNTB2 controls transport of the chemical sodium(1+).
- Found in complexes with one another: ATP1A1, ATP1A2, ATP1A3, ATP1A4, ATP1B1, ATP1B2, ATP1B3, FXYD2 [PMID 14681455, 18075585, 19542013, 21228272, 25772291, 35803952 and 1 more].
- Found in complexes with one another: CACNA1A, CACNA2D2, CACNB1.
- Found in complexes with one another: GRIN1, GRIN2A, GRIN3A [PMID 14681455, 18184566, 19793963, 22246434, 24386575, 25556790 and 1 more].
- Found in complexes with one another: CHRNA4, CHRNB2 [PMID 12202488].
- Found in complexes with one another: KCND2, KCNIP2 [PMID 11747815, 14681455].
- Found in complexes with one another: SCN10A, SCN1B.

Genes (36): ABCC8, ALG10B, ATP1A1, ATP1A2, ATP1A3, ATP1A4, ATP1B1, ATP1B2, ATP1B3, CACNA1A, CACNA1C, CACNA1G, CACNA1H, CACNA2D2, CACNB1, CHRNA4, CHRNB2, FXYD2, GRIN1, GRIN2A, GRIN3A, KCND2, KCNE2, KCNH2, KCNIP2, KCNQ2, KCNQ3, KCNQ4, KCNQ5, ORAI1, SCN10A, SCN1B, SCN5A, SNTA1, SNTB1, SNTB2
Small molecules (3): calcium(2+); potassium(1+); sodium(1+)

Pathway: Pentazocine Action Pathway